L-valine biosynthesis in Methanococcus aeolicus (strain ATCC BAA-1280 / DSM 17508 / OCM 812 / Nankai-3)

Class: Amino-acid biosynthesis

Sub-pathway: L-valine from pyruvate
Step 3 of 4: Dihydroxy-acid dehydratase, gene ilvD (Maeo_0680), UniProt A6UUU2, EC 4.2.1.9
  (2R)-2,3-dihydroxy-3-methylbutanoate => 3-methyl-2-oxobutanoate + H2O [RHEA:24809]
  (2R,3R)-2,3-dihydroxy-3-methylpentanoate => (S)-3-methyl-2-oxopentanoate + H2O [RHEA:27694]
  Cofactors: [2Fe-2S] cluster, Mg(2+)
  Evidence for the pathway: by sequence model
